Pathway figure: Regulatory mechanism and potential application of IL-23 in autoimmune diseases
Paper: The regulatory mechanism and potential application of IL-23 in autoimmune diseases. De-Kai Xiong, et al. Front Pharmacol. 2022;13:982238. PMC9514453, F3
Text mining of the figure suggests these Homo sapiens genes: IL9, RPSA, MAPK1, PSMD7, TP63, ARHGEF2, RABEPK, LANCL1, EBNA1BP2, BRMS1L, ARMH1, H3P28, CDKN2A, CDKN2D, F9, REG1A, IL23A, H3P13, IL37, IL23R

Caption: Targeting IL-23 in autoimmune diseases. IL-23 inhibitors have been shown to be effective. Ustekinumab is an inhibitor targeting IL-23p40, Guselkumab and Risankizumab are specific inhibitors targeting IL-23p19. They each block the IL-23 signaling pathway by binding to the p40 subunit and p19 subunit, thereby inhibiting the immune response of TH17.
